Caption: Schematic model for neuronal pathways controlling cutaneous vasomotor activity. Cutaneous vasoconstrictor sympathetic premotor neurons in the medullary raphé excite cutaneous vasoconstrictor sympathetic preganglionic neurons in the spinal intermediolateral nucleus at least in part by serotonergic (5-HT) activation of 5-HT2A receptors and by glutamatergic (GLU) activation. Excitatory drive from the rostral ventrolateral medulla (RVLM) contributes to maintaining cutaneous sympathetic tone. Temperature-responsive neurons in the caudolateral preoptic region (CLPO) and rostromedial preoptic region (RMPO) provide thermoregulatory control of cutaneous vasomotor response to cold or warm stimuli. Warm-responsive preoptic neurons send direct inhibitory (GABAergic) projections to the medullary raphé. The warm-responsive neurons inhibit cutaneous sympathetic premotor neurons under warm-condition and contribute to cutaneous vasodilator response. Some of warm-responsive neurons exert inhibitory influence on cutaneous sympathetic outflow by inhibiting cutaneous vasoconstrictor neurons in the ventral tegmental area (VTA) that may provide excitatory drive to the medullary raphé neurons, or by activating cutaneous vasodilatative neurons in the rostral ventrolateral periaqueductal gray (rvlPAG) that may provide inhibitory drive the medullary raphé neurons. Cold-responsive RMPO neurons send direct excitatory (glutamatergic) projections to the medullary raphé. The cold-responsive neurons excite cutaneous sympathetic premotor neurons in the cold, and contribute to cutaneous vasoconstriction. The cold-responsive RMPO neurons receive tonic GABAergic inputs under warm-condition. PGE2 possibly inhibits GABAergic interneurons in the RMPO that send direct projection to cold-responsive neurons in the RMPO, and elicit cutaneous vasoconstriction by reducing inhibitory influence on the medullary raphé neurons. The GABAergic interneurons may also exert inhibitory influence on the medullary raphé neurons via other indirect pathway. During aversive psychological events, cutaneous vasoconstrictor sympathetic premotor neurons in the medullary raphé are activated at least in part by excitatory drive from neurons in the amygdala, the dorsomedial hypothalamus (DMH), and orexinergic neurons in the hypothalamic area (lateral hypothalamus (LH), perifornical area (PeF) and DMH). Noradrenergic neurons in the locus coeruleus (LC) contribute to the excitatory drive via the amygdala. Activation of the neurons in the habenula elicits cutaneous vasoconstriction possibly by activation of the medullary raphé neurons. Solid black line with a question mark indicates that the pathway is not established. Solid black with dashed lines indicates that it is not known whether pathway is direct or indirect.
Paper: Control of cutaneous blood flow by central nervous system. Youichirou Ootsuka, et al. Temperature (Austin). 2015 Jul-Sep;2(3):392-405. PMC4843916, F1
Pathway figure: Schematic model for neuronal pathways controlling cutaneous vasomotor activity
